Drug: Panadiplon (USAN/INN)
KEGG drug D05346

Properties
Formula: C18H17N5O2
Exact mass: 335.1382
Mol weight: 335.36

Efficacy
Antianxiety

Pathways of the targets
Neuroactive ligand-receptor interaction (hsa04080)
GABAergic synapse (hsa04727)

Classification
Target-based classification of drugs > Ion channels > Ligand-gated ion channels > GABA (ionotropic) > GABR

Comment
non-benzodiazepines

Cross-references
CAS: 124423-84-3
PubChem: 47207032
LigandBox: D05346
NIKKAJI: J371.862J
